TUBGCP4: pathway-derived functional interactions
Reactome functional interaction network. Organism: Homo sapiens.

- TUBGCP4 is functionally linked, without direction, to [same complex, shared input] ACTR1A, AKAP9, ALMS1, CCP110, CDK1, CDK5RAP2, CEP131, CEP135, CEP152, CEP164, CEP192, CEP250, CEP290, CEP41, CEP43, CEP57, CEP63, CEP70, CEP72, CEP76, CEP78, CETN2, CKAP5, CLASP1, CNTRL, CPAP, CSNK1D, CSNK1E, DCTN1, DCTN2, DCTN3, DYNC1H1, DYNC1I2, DYNLL1, HAUS1, HAUS2, HAUS3, HAUS4, HAUS5, HAUS6, HAUS7, HAUS8, HSP90AA1, MAPRE1, NDE1, NEDD1, NEK2, NINL, NUMA1, ODF2, OFD1, PAFAH1B1, PCM1, PCNT, PLK1, PLK4, PPP2R1A, PRKACA, PRKAR2B, SDCCAG8, SFI1, SSNA1, TUBA1A, TUBA4A, TUBB, TUBB4A, TUBB4B, TUBG1, YWHAE, YWHAG.
- TUBGCP4 is functionally linked, without direction, to [same complex] MZT1, MZT2A, MZT2B, NME7, TUBG2, TUBGCP2, TUBGCP3, TUBGCP5, TUBGCP6.